RHEA:32843: a 1,2-diacyl-sn-glycerol + a 1,2-diacyl-sn-glycero-3-phosphocholine = a triacyl-sn-glycerol + a 1-acyl-sn-glycero-3-phosphocholine

Participants:
- a 1,2-diacyl-sn-glycerol [1,2-diacyl-sn-glycerol]: CHEBI:17815; formula C5H6O5R2, charge 0; SMILES [1*]C(=O)OC[C@H](CO)OC([2*])=O
- a 1,2-diacyl-sn-glycero-3-phosphocholine [1,2-diacyl-sn-glycero-3-phosphocholine]: CHEBI:57643; formula C10H18NO8PR2, charge 0; SMILES [1*]C(=O)OC[C@H](COP(=O)([O-])OCC[N+](C)(C)C)OC([2*])=O
- a triacyl-sn-glycerol [triacyl-sn-glycerol]: CHEBI:64615; formula C6H5O6R3, charge 0; SMILES [1*]C(=O)OC[C@H](COC([3*])=O)OC([2*])=O
- a 1-acyl-sn-glycero-3-phosphocholine [1-O-acyl-sn-glycero-3-phosphocholine]: CHEBI:58168; formula C9H19NO7PR, charge 0; SMILES [1*]C(=O)OC[C@@H](O)COP(=O)([O-])OCC[N+](C)(C)C
Reaction SMILES (left to right): [1*]C(=O)OC[C@H](CO)OC([2*])=O.[1*]C(=O)OC[C@]([H])(COP(=O)([O-])OCC[N+](C)(C)C)OC([2*])=O>>[1*]C(=O)OC[C@H](COC([3*])=O)OC([2*])=O.[1*]C(=O)OC[C@@H](O)COP(=O)([O-])OCC[N+](C)(C)C
Status: approved, chemically balanced.
Specific form of: a 1,2-diacylglycerol + a 1,2-diacyl-sn-glycero-3-phosphocholine = a triacylglycerol + a 1-acyl-sn-glycero-3-phosphocholine (RHEA:77743)
